Type: peptide

Targets:
NPFF1 receptor [NPFFR1] (agonist, partial agonist; pKi 5.3; human; PMID 11024015, 12421602)
NPFF2 receptor [NPFFR2] (agonist, full agonist; pKi 8.1-8.2; human; PMID 11024015, 11325787)

Ligand: pancreatic polypeptide